Drug: Dilmapimod tosylate (USAN)
KEGG drug D09603

[Properties]
Formula: C23H19F3N4O3. C7H8O3S
Exact mass: 628.1603
Mol weight: 628.62

[Efficacy]
Anti-inflammatory, Mitogen-activated protein kinase inhibitor

[Targets]
P38

[Pathways of the targets]
MAPK signaling pathway (hsa04010)
VEGF signaling pathway (hsa04370)
Osteoclast differentiation (hsa04380)

[Classification]
Target-based classification of drugs > Protein kinases > Serine/threonine kinases > CMGC group > P38

[Comment]
COPD, rheumatoid arthritis, atherosclerosis, neuropathic pain, acute lung injury (ALI), acute respiratory distress syndrome (ARDS)
Chemical structure group: DG01409

[Cross-references]
CAS: 937169-00-1
PubChem: 124490343
LigandBox: D09603
